# Transferred to 2.3.3.21
EC 2.3.1.182
Class: Transferases > Acyltransferases > Transferring groups other than aminoacyl groups

[Comment]
  Transferred entry: (R)-citramalate synthase. Now classified as EC 2.3.3.21, (R)-citramalate synthase.

[History]
  EC 2.3.1.182 created 2007, deleted 2021
